Aureothin (cpd11330) in ModelSEED biochemistry

formula C22H23NO6, charge 0, mass 397.0; SMILES COc1oc([C@H]2C/C(=C/C(C)=C/c3ccc([N+](=O)[O-])cc3)CO2)c(C)c(=O)c1C; InChIKey GQKXCBCSVYJUMI-WACKOAQBSA-N

Synonyms: (+)-aureothin; 2-methoxy-3,5-dimethyl-6-[(2R,4Z)-4-[(2E)-2-methyl-3-(4-nitrophenyl)prop-2-en-1-ylidene]oxolan-2-yl]-4H-pyran-4-one; 2-methoxy-3,5-dimethyl-6-[(2R,5Z)-5-[(E)-2-methyl-3-(4-nitrophenyl)prop-2-enylidene]oxolan-2-yl]pyran-4-one; 2-methoxy-3,5-dimethyl-6-{(2R,4Z)-4-[(2E)-2-methyl-3-(4-nitrophenyl)prop-2-en-1-ylidene]tetrahydrofuran-2-yl}-4H-pyran-4-one; mycolutein

KEGG C15689; MetaCyc CPD-13144; ChEBI 80024

Formed in:
- H2O [inside] + ATP [inside] + Aureothin [inside] => ADP [inside] + Phosphate [inside] + H+ [inside] + Aureothin [outside] (rxn18743, EC 3.6.3.44)
- 2 O2 + 4 H+ + luteothin + 4 reduced [2Fe-2S]-[ferredoxin] <=> 3 H2O + Aureothin + 4 oxidized [2Fe-2S]-[ferredoxin] (rxn54556)
- 2 O2 + 4 H+ + 4 Reduced-ferredoxins + luteothin <=> 3 H2O + Aureothin + 4 Oxidized-ferredoxins (rxn58750)
- O2 + 2 H+ + 2 Reduced-ferredoxins + (7R)-7-hydroxyluteothin <=> 2 H2O + Aureothin + 2 Oxidized-ferredoxins (rxn60407)